Organism: Homo sapiens
Category: Metabolite Pathway / Drug Action

Proteins:
Nuclear factor NF-kappa-B p105 subunit (NFKB1, P19838); Inositol 1,4,5-trisphosphate receptor type 1 (ITPR1, Q14643); Protein kinase C alpha type (PRKCA, P17252); Voltage-dependent P/Q-type calcium channel subunit alpha-1A (CACNA1A, O00555); Voltage-dependent L-type calcium channel subunit beta-1 (CACNB1, Q02641); Voltage-dependent calcium channel subunit alpha-2/delta-2 (CACNA2D2, Q9NY47); Histamine H1 receptor (HRH1, P35367); Phospholipase

Genes in the diagram:
PRKCB, GNAQ, PLCB1

Compounds and other labels in the diagram:
Antigen; Calcium; diacylglycerol; Histamine; Inhibition; Inositol 1,4,5-trisphosphate; Mianserin; Phosphatidylinositol 4,5-bisphosphate; Protein

Summary:
Mianserin is an H1-antihistamine. H1-antihistamines interfere with the agonist action of histamine at the H1 receptor and are administered to attenuate inflammatory process in order to treat conditions such as allergic rhinitis, allergic conjunctivitis, and urticaria. H1-antihistamines act on H1 receptors in T-cells to inhibit the immune response, in blood vessels to constrict dilated blood vessels, and in smooth muscles of lungs and intestines to relax those muscles. H1-antihistamines interfere with the agonist action of histamine at the H1 receptor and are administered to attenuate inflammatory process in order to treat conditions such as allergic rhinitis, allergic conjunctivitis, and urticaria. Reducing the activity of the NF-κB immune response transcription factor through the phospholipase C and the phosphatidylinositol (PIP2) signalling pathways also decreases antigen presentation and the expression of pro-inflammatory cytokines, cell adhesion molecules, and chemotactic factors. Furthermore, lowering calcium ion concentration leads to increased mast cell stability which reduces further histamine release. First-generation antihistamines readily cross the blood-brain barrier and cause sedation and other adverse central nervous system (CNS) effects (e.g. nervousness and insomnia). Second-generation antihistamines are more selective for H1-receptors of the peripheral nervous system (PNS) and do not cross the blood-brain barrier. Consequently, these newer drugs elicit fewer adverse drug reactions.

References:
PMID 22035879, PMID 7913608, PMID 2174351, PMID 29126136, PMID 11118617, PMID 10760467, PMID 9628581, PMID 7945203, PMID 7852357, PMID 7500840, PMID 11176968, PMID 10049321, PMID 8898206, PMID 1385409, PMID 1309651, PMID 7916667, PMID 9880589, PMID 10766861

Pathway: Mianserin H1-Antihistamine Immune Response Action Pathway (SMP0175135, PW176822)